ZHD10, homeobox protein 23 (Arabidopsis thaliana)

Lipid-related gene in the LIPID MAPS Proteome Database (LMP011457). Gene ID 833972. UniProt Q9FIW9.

Synonyms: AtHB23; HB23; homeobox protein 23; MKM21.8; MKM21_8
GO function: DNA binding (ISS); metal ion binding (IEA); protein homodimerization activity (IDA)
GO process: gibberellic acid mediated signaling pathway (IEA); regulation of transcription, DNA-templated (IEA); response to gibberellin (IEP); transcription, DNA-templated (IEA)
GO component: nucleus (ISS)
Domains: Homeodomain, ZF-HD class; Homeodomain-like; ZF-HD homeobox protein, Cys/His-rich dimerisation domain